SEED subsystem: Pyruvate Alanine Serine Interconversions

Functional roles, each with the reactions it catalyses.

Branched-chain amino acid aminotransferase (EC 2.6.1.42)
  2-Oxoglutarate + L-Leucine <=> L-Glutamate + 4MOP (rxn00806)
  2-Oxoglutarate + L-Valine <=> L-Glutamate + 3-Methyl-2-oxobutanoate (rxn00903)
  2-Oxoglutarate + L-Isoleucine <=> L-Glutamate + 3MOP (rxn01575)
D-serine/D-alanine/glycine transporter
  L-Serine [outside] + H+ [outside] <=> L-Serine [inside] + H+ [inside] (rxn05307)
  H+ [outside] + D-Alanine [outside] <=> H+ [inside] + D-Alanine [inside] (rxn05494)
  Glycine [outside] + H+ [outside] <=> Glycine [inside] + H+ [inside] (rxn05582)
  H+ [outside] + D-Serine [outside] <=> H+ [inside] + D-Serine [inside] (rxn05649)
L-serine dehydratase (EC 4.3.1.17)
  L-Serine => NH3 + Pyruvate (rxn00165)
L-serine dehydratase, alpha subunit (EC 4.3.1.17)
  L-Serine => NH3 + Pyruvate (rxn00165)
L-serine dehydratase, beta subunit (EC 4.3.1.17)
  L-Serine => NH3 + Pyruvate (rxn00165)
L-alanine:glyoxylate aminotransferase (EC 2.6.1.44)
  L-Alanine + Glyoxalate <=> Pyruvate + Glycine (rxn00272)
  Pyruvate + L-Serine <=> L-Alanine + Hydroxypyruvate (rxn00422)
Valine--pyruvate aminotransferase (EC 2.6.1.66)
  Pyruvate + L-Valine <=> L-Alanine + 3-Methyl-2-oxobutanoate (rxn00904)
Alanine dehydrogenase (EC 1.4.1.1)
  H2O + NAD + L-Alanine <=> NADH + NH3 + Pyruvate + H+ (rxn00278)
Omega-amino acid--pyruvate aminotransferase (EC 2.6.1.18)
  L-Alanine + 3-Oxopropanoate <=> Pyruvate + beta-Alanine (rxn00656)
  L-Alanine + 3-Oxo-2-methylpropanoate <=> Pyruvate + L-3-Amino-isobutyrate (rxn02925)
D-alanine aminotransferase (EC 2.6.1.21)
  2-Oxoglutarate + D-Alanine <=> Pyruvate + D-Glutamate (rxn00849)
D-serine dehydratase (EC 4.3.1.18)
  D-Serine => NH3 + Pyruvate (rxn00166)
Alanine racemase (EC 5.1.1.1)
  L-Alanine <=> D-Alanine (rxn00283)
Alanine racemase, biosynthetic (EC 5.1.1.1)
  L-Alanine <=> D-Alanine (rxn00283)
Alanine racemase, catabolic (EC 5.1.1.1)
  L-Alanine <=> D-Alanine (rxn00283)
D-amino acid dehydrogenase small subunit (EC 1.4.99.1)
  H2O + FAD + D-Alanine <=> NH3 + Pyruvate + FADH2 (rxn08291)
Serine transporter
  L-Serine [outside] + H+ [outside] <=> L-Serine [inside] + H+ [inside] (rxn05307)

Class: Carbohydrates > Central carbohydrate metabolism